3-(2-hydroxy-4-(2-methylnonan-2-yl)phenyl)cyclohexan-1-ol
Homo sapiens, Comparative Toxicogenomics Database, MeSH C572491

3-(2-hydroxy-4-(2-methylnonan-2-yl)phenyl)cyclohexan-1-ol results in increased expression of protein:
- ABCF3, ABHD12, ABHD14B, ACAT2, ACO1, ACSL1, ADAMTS1, ADPGK, AGAP2, AHCY, AIDA, AK5, AKAP1, ALOX5, ALPK2, ANXA11, APOBEC3A, APOL3, ARHGDIB, ARHGEF1, ARL8A, ASCC1, ATIC, ATOX1, ATP6V1E1, BAG6, BLVRB, CAPN1, CARS2, CAVIN1, CCT4, CD82, CDIPT, CDS2, CPOX, CPT1A, CRLF3, CRTAP, CTSZ, CXCL8, CXorf38, DCAKD, DLD, DNM1L, DNPEP, DOCK5, DPH6, DTYMK, EGLN1, EPHX2, EXOC8, F11R, FAM114A1, FASN, FASTKD5, FDPS, G6PD, GARS1, GFPT1, GIMAP4, GLS, GPD1L, GSTM3, GYG1, HARS1, HCCS, HLA-DMB, HLA-DRB1, HSPH1, IGSF8, IKBKG, IL12B, IL1B, IL6, IMPA1, INF2, ITIH1, ITPK1, KIFBP, LOX, MAF1, MAT2A, MINDY1, MPEG1, MRPL4, MTM1, MTMR14, MVD, MYD88, NAPRT, NME6, NPC1, OLA1, OTUB1, PACSIN1, PAICS, PAPSS1, PARVA, PARVB, PCBD1, PCYT1A, PDHA1, PEF1, PEX6, PFKFB4, PGM2, PHACTR2, PITHD1, PLA2G15, PLD1, PMVK, PNPO, PPA2, PPM1M, PPP1R7, PPP2R1B, PPP2R2A, PPP4R1, PRDX1, PRKACA, PRKCB, PRKCD, PSMA5, PSMB2, PSMC4, PSMD11, PSME2, PTDSS2, PTPN1, PTPN11, PYCARD, QDPR, RAB11B, RAB1B, RAB24, RAB29, RAB6A, RAB6B, RABAC1, RAD9A, RAP1GDS1, RARS2, RBP7, RDH11, RGS6, RIC8A, RINT1, RNASE4, RNF103-CHMP3, RNH1 (PMID 26194647)
- RNPEP, RRM2B, S100A8, SEC31A, SELENBP1, SERPINB5, SFXN4, SIRT2, SLC38A10, SLC9A9, SPTLC1, SRC, STAT5A, STAT6, SUCLA2, TAPBP, TBK1, FYRD1, TBXAS1, TEX264, TMEM128, TNF, TOR1A, TPP2, TRADD, TRANK1, TRIM65, TRUB1, TUBA1C, TUBB, TUBB2A, TUBB4B, TXNDC9, UBA1, UBA6, UBASH3B, UBXN4, UMPS, UPP1, VMAC, VMP1, WARS1, XIAP, XPO7, ZFYVE26 (PMID 26194647)

3-(2-hydroxy-4-(2-methylnonan-2-yl)phenyl)cyclohexan-1-ol results in decreased expression of protein:
- AFTPH, AKAP8, AKAP8L, ANKRD12, ASXL2, BCLAF1, BRD8, BRD9, CCAR2, CCDC50, CD247, CD300E, CETN2, CFH, CIRBP, CNDP1, CNOT2, COMMD9, CORO7, CPN2, CPSF6, CRBN, CWC15, DCP2, DNAJC19, EDC3, EIF3G, EPG5, ERCC5, EZR, F13B, FTH1, G3BP1, G3BP2, GDAP1, GIT2, GOLPH3L, GPATCH4, HDGFL2, HELZ, HNRNPA0, HNRNPF, HNRNPL, HNRNPUL2, IL10, ILKAP, INO80E, KMT2C, LARP4B, LUC7L, MAP2K6, MARCKSL1, MATR3, MEAF6, MED4, MOCS2, MRE11, MRPL17, NACA, NCAPG, NELFA, NMI, NPAT, NSMCE4A, OGFOD2, PCF11, PHC3, PIEZO1, POLR2C, PRAG1, PRKRA, PRPF3, PURA, RAD21, RALGAPB, RAMAC, RBM3, RBM42, RBM45, RBM6, RFK, RGL2, RNF181, RPRD2, RPS12, RPS15, RRP15, RSBN1L, RSRC2, SCAF8, SELENOH, SF3A3, SIKE1, SON, SP2, SP4, SPIN1, SREK1, SRP19, STIM2, STRN, SURF6, SYNCRIP, SZRD1, TAF4, TBC1D22A, ALYREF, TIA1, TRAFD1, USP10, WASHC3, WDR74, YTHDF2, ZC3H13, ZC3H15, ZC3H8, ZEB2, ZFP36L1, ZMIZ2, ZMYM3 (PMID 26194647)
